Organism: Homo sapiens
Source: miRTarBase
Content: experimentally tested microRNA to target interactions; genes are those of the organism named

Repressed targets with strong evidence (4):
- AFF1 (ALF transcription elongation factor 1): qRT-PCR, Luciferase reporter assay, Western blot; PMID 19749093
- CDKN1B (cyclin dependent kinase inhibitor 1B): qRT-PCR, Luciferase reporter assay, Western blot; PMID 19749093
- EGFR (epidermal growth factor receptor): qRT-PCR, Western blot, GFP reporter assay, Luciferase reporter assay; PMID 18304967, 20130964
- KMT2A (lysine methyltransferase 2A): qRT-PCR, Luciferase reporter assay, Western blot; PMID 19749093

microRNA: hsa-miR-128b
